Function and therapeutic potential of G protein‐coupled receptors in epididymis
Function and therapeutic potential of G protein‐coupled receptors in epididymis. Daolai Zhang, et al. Br J Pharmacol. 2020 Dec;177(24):5489-5508. PMC7707088, F1

Diagram showing GPCR signalling and functions in the epididymis and efferent ductules. Above: The efferent ductules are a series of tubules that connect the rete testis to the epididymis. The epithelia of the efferent ductules are mainly composed of two cell types, ciliated cells and non‐ciliated cells. The epididymis is composed of one highly convoluted tubule. The epididymis is segmented morphologically and functionally into following distinct regions: the initial segment (not existing in human epididymis), the caput, the corpus, and the cauda. Each part consists of several cell types, including principal cells, narrow cells, clear cells, and basal cells. Inset: GPER activates cAMP‐CFTR‐chloride transportation to maintain the osmotic pressure of the perfusion solution. ADGRG2 is located exclusively on the apical membrane in non‐ciliated cells. ADGRG2/β‐arrestin1/Gq/CFTR forms a supercomplex that maintains pH and chloride anion homeostasis. AT2 receptors are specifically detected in basal cells and are essential for the proton‐secretion function of the epididymal lumen through activation of the NO‐cGMP pathway. Different members of the adenosine receptor family have opposite effects on the contractility of the epididymis. LGR4 activates Gs to increase intracellular cAMP levels, which promote ERα expression

Possible Homo sapiens genes, matched automatically to the figure's text: ADGRG2, CFTR, ERG, LGR4
